A compound

## Properties
  Formula: C18H22O4
  Exact mass: 302.1518
  Mol weight: 302.36

## Reactions
  Prosolanapyrone III <=> this compound (R09918, EC 5.5.1.20)

This compound is (-)-Solanapyrone A.
KEGG compound C20201
Also called: Solanapyrone A; 4-Methoxy-6-((1R,2S,4aR,8aR)-2-methyl-1,2,4a,5,6,7,8,8a-octahydronaphthalen-1-yl)-2-oxo-2H-pyran-3-carboxaldehyde

## Cross-references
  CAS: 88899-61-0
  PubChem: 163311944
  KNApSAcK: C00000536
